RHEA:10684: protein-tyrosine-phosphatase (part 1 of 2)

Enzyme classification: EC 3.1.3.48, protein-tyrosine-phosphatase
Equation: O-phospho-L-tyrosyl-[protein] + H2O = L-tyrosyl-[protein] + phosphate
Participants:
- O-phospho-L-tyrosyl-[protein]: GENERIC:20101; reactive part L-tyrosine-phosphate residue (CHEBI:61978)
- H2O [water]: CHEBI:15377; formula H2O, charge 0; SMILES O
- L-tyrosyl-[protein]: GENERIC:10136; reactive part L-tyrosine residue (CHEBI:46858)
- phosphate [hydrogenphosphate]: CHEBI:43474; formula HO4P, charge -2; SMILES O=P([O-])([O-])O
Reaction SMILES (left to right): *N[C@@H](CC1=CC=C(OP(=O)([O-])[O-])C=C1)C(*)=O.[H]O[H]>>*N[C@@H](CC1=CC=C(O)C=C1)C(*)=O.O=P([O-])([O-])O
Status: approved, chemically balanced.
Gene Ontology function: GO:0004725 protein tyrosine phosphatase activity
Cross-references: EcoCyc PROTEIN-TYROSINE-PHOSPHATASE-RXN; MetaCyc PROTEIN-TYROSINE-PHOSPHATASE-RXN; KEGG R02585

Enzymes curated in Swiss-Prot (518 proteins, 119 organisms):
- Arabidopsis thaliana (Mouse-ear cress): EYA, Protein phosphatase EYA (O82162; experimental; PMID:18759246); PTP1, Protein-tyrosine-phosphatase PTP1 (O82656; by sequence model); PTPMT2, Phosphatidylglycerophosphate phosphatase PTPMT2 (Q6NKR2; by sequence model); PHS1, Dual specificity protein phosphatase PHS1 (Q75QN6; by sequence model); IBR5, Protein-tyrosine-phosphatase IBR5 (Q84JU4; by sequence model); CDC25, Dual specificity phosphatase Cdc25 (Q8GY31; experimental; PMID:15329414); PTEN2B, Phosphatidylinositol 3,4,5-trisphosphate 3-phosphatase and protein-tyrosine-phosphatase PTEN2B (Q8H106; by sequence model); At3g09960, Tyrosine-protein phosphatase At3g09960 (Q8LEC0; by similarity); MKP1, Protein-tyrosine-phosphatase MKP1 (Q9C5S1; by sequence model); PTEN1, Phosphatidylinositol 3,4,5-trisphosphate 3-phosphatase and protein-tyrosine-phosphatase PTEN1 (Q9FLZ5; experimental; PMID:12368500); PTEN2A, Phosphatidylinositol 3,4,5-trisphosphate 3-phosphatase and protein-tyrosine-phosphatase PTEN2A (Q9LT75; experimental; PMID:21864294); DSPTP1B, Dual specificity protein phosphatase 1B (Q9M8K7); RLPH2, Tyrosine-protein phosphatase RLPH2 (Q9SR62; experimental; PMID:26742850, PMID:29615518); PTPMT1, Phosphatidylglycerophosphate phosphatase PTPMT1 (Q9ZQP1; by sequence model); DSPTP1, Dual specificity protein phosphatase 1 (Q9ZR37)
- Aspergillus nidulans (strain FGSC A4 / ATCC 38163 / CBS 112.46 / NRRL 194 / M139) (Emericella nidulans): nimT, M-phase inducer phosphatase (P30303; experimental; PMID:1534750); cdcA, Tyrosine-protein phosphatase cdcA (Q5B323; by sequence model)
- Bombyx mori (Silk moth): EPP, Ecdysteroid-phosphate phosphatase (Q7YTB0; experimental; PMID:18937503)
- Caenorhabditis elegans: ptp-2, Tyrosine-protein phosphatase non-receptor type ptp-2 (G5EC24; by sequence model); daf-18, Phosphatidylinositol 3,4,5-trisphosphate 3-phosphatase and dual-specificity protein phosphatase daf-18 (G5EE01; experimental; PMID:19853560); dep-1, Receptor-type tyrosine-protein phosphatase dep-1 (G5EGJ9; experimental; PMID:28135265); eak-6, Tyrosine-protein phosphatase non-receptor type eak-6 (G5EGU2; curator inference); clr-1, Receptor-type tyrosine-protein phosphatase (H2KZM6; experimental; PMID:9585503); tns-1, Tensin homolog (H2L045; by similarity); eya-1, Protein phosphatase eya-1 (O17670; by sequence model); cdc-25.1, M-phase inducer phosphatase cdc-25.1 (O44552); cdc-25.2, M-phase inducer phosphatase cdc-25.2 (O44628); ptp-1, Tyrosine-protein phosphatase 1 (P28191; by sequence model); ptrg-1, Tyrosine-protein phosphatase 4 (P28192; by sequence model); cdc-25.3, M-phase inducer phosphatase cdc-25.3 (P30634); C15H7.3, Putative tyrosine-protein phosphatase C15H7.3 (P34337); pir-2, Probable tyrosine-protein phosphatase pir-2 (P34442; by sequence model); B0280.11, Putative tyrosine-protein phosphatase B0280.11 (P42083); cdc-14, Tyrosine-protein phosphatase cdc-14 (P81299; experimental; PMID:12213836); vhp-1, Tyrosine-protein phosphatase vhp-1 (Q10038; by sequence model); ptp-3, Tyrosine-protein phosphatase Lar-like (Q9BMN8; by similarity); lip-1, Dual specificity protein phosphatase lip-1 (V6CIV8; curator inference; PMID:21901106)
- Candida albicans (strain SC5314 / ATCC MYA-2876) (Yeast): CDC14, Tyrosine-protein phosphatase CDC14 (Q59NH8; by sequence model); OCA1, Putative tyrosine-protein phosphatase OCA1 (Q59XY9); CPP1, Dual specificity protein tyrosine phosphatase CCP1 (Q5APU2; experimental; PMID:9398674)
- Drosophila melanogaster (Fruit fly): PRL-1, PRL-1 phosphatase (O61722; by similarity); Ptp69D, Tyrosine-protein phosphatase 69D (P16620; experimental; PMID:2554325); Lar, Tyrosine-protein phosphatase Lar (P16621; experimental; PMID:2554325); stg, M-phase inducer phosphatase (P20483); csw, Tyrosine-protein phosphatase corkscrew (P29349; by sequence model); Ptp99A, Tyrosine-protein phosphatase 99A (P35832; by sequence model); Ptp10D, Tyrosine-protein phosphatase 10D (P35992; by sequence model); primo-1, Low molecular weight phosphotyrosine protein phosphatase 1 (P82890); primo-2, Low molecular weight phosphotyrosine protein phosphatase 2 (P82891; physiological direction left-to-right; curator inference; PMID:10675607); twe, Cdc25-like protein phosphatase twine (Q03019); eya, Protein phosphatase eya (Q05201; experimental; PMID:14628052); ssh, Protein phosphatase Slingshot (Q6NN85; by sequence model); PTPMT1, Phosphatidylglycerophosphatase and protein-tyrosine phosphatase 1 (Q86BN8; physiological direction left-to-right; by sequence model); Mkp3, Dual specificity protein phosphatase Mpk3 (Q9VVW5; experimental; PMID:11742539, PMID:15033693); MKP-4, Dual specificity protein phosphatase MPK-4 (Q9VWF4; experimental; PMID:18456458); Ptp61F, Tyrosine-protein phosphatase non-receptor type 61F (Q9W0G1; experimental; PMID:12014990, PMID:8463208)
- Escherichia coli (strain K12): wzb, Low molecular weight protein-tyrosine-phosphatase Wzb (P0AAB2; experimental; PMID:10348860); etp, Low molecular weight protein-tyrosine-phosphatase Etp (P0ACZ2)
- Homo sapiens (Human): CDC14C, Dual specificity protein phosphatase CDC14C (A4D256; by sequence model); PGP, Phosphoglycolate phosphatase (A6NDG6; by similarity); EYA2, Protein phosphatase EYA2 (O00167; experimental; PMID:19351884); PTPRT, Receptor-type tyrosine-protein phosphatase T (O14522; by sequence model); CDC14B, Dual specificity protein phosphatase CDC14B (O60729; experimental; PMID:12134069); PTP4A3, Protein tyrosine phosphatase type IVA 3 (O75365); DUSP14, Dual specificity protein phosphatase 14 (O95147; by sequence model); EPM2A, Laforin (O95278; experimental; PMID:11001928, PMID:11220751); EYA4, Protein phosphatase EYA4 (O95677; by similarity); PTPRC, Receptor-type tyrosine-protein phosphatase C (P08575; by sequence model); PTPRF, Receptor-type tyrosine-protein phosphatase F (P10586; by sequence model); ACP3, Prostatic acid phosphatase (P15309; experimental; PMID:20498373); PTPN2, Tyrosine-protein phosphatase non-receptor type 2 (P17706; by sequence model); PTPN1, Tyrosine-protein phosphatase non-receptor type 1 (P18031; by sequence model); PTPRA, Receptor-type tyrosine-protein phosphatase alpha (P18433; by sequence model); PTPRB, Receptor-type tyrosine-protein phosphatase beta (P23467; by sequence model); PTPRD, Receptor-type tyrosine-protein phosphatase delta (P23468; by sequence model); PTPRE, Receptor-type tyrosine-protein phosphatase epsilon (P23469; by sequence model); PTPRG, Receptor-type tyrosine-protein phosphatase gamma (P23470; experimental; PMID:19167335); PTPRZ1, Receptor-type tyrosine-protein phosphatase zeta (P23471; by sequence model); ACP1, Low molecular weight phosphotyrosine protein phosphatase (P24666; physiological direction left-to-right; curator inference; PMID:9705307); PTPN3, Tyrosine-protein phosphatase non-receptor type 3 (P26045; by sequence model); DUSP1, Dual specificity protein phosphatase 1 (P28562; experimental; PMID:1406996); PTPRM, Receptor-type tyrosine-protein phosphatase mu (P28827; experimental; PMID:10753936, PMID:21998202); PTPN4, Tyrosine-protein phosphatase non-receptor type 4 (P29074; by sequence model); PTPN6, Tyrosine-protein phosphatase non-receptor type 6 (P29350; experimental; PMID:29925997, PMID:38532423); CDC25A, M-phase inducer phosphatase 1 (P30304; physiological direction left-to-right; experimental; PMID:12676925, PMID:14559997, PMID:20360007); CDC25B, M-phase inducer phosphatase 2 (P30305; physiological direction left-to-right; curator inference; PMID:20360007); CDC25C, M-phase inducer phosphatase 3 (P30307; physiological direction left-to-right; curator inference; PMID:8119945); PTPN7, Tyrosine-protein phosphatase non-receptor type 7 (P35236; by sequence model); PTPN9, Tyrosine-protein phosphatase non-receptor type 9 (P43378; by sequence model); DUSP3, Dual specificity protein phosphatase 3 (P51452; experimental; PMID:10224087, PMID:11863439); PTPN5, Tyrosine-protein phosphatase non-receptor type 5 (P54829; by sequence model); TPTE, Putative tyrosine-protein phosphatase TPTE (P56180); PTEN, Phosphatidylinositol 3,4,5-trisphosphate 3-phosphatase and dual-specificity protein phosphatase PTEN (P60484; physiological direction left-to-right; experimental; PMID:9187108, PMID:9256433); PTPN12, Tyrosine-protein phosphatase non-receptor type 12 (Q05209; experimental; PMID:27134172, PMID:8454633); DUSP2, Dual specificity protein phosphatase 2 (Q05923; physiological direction left-to-right; experimental; PMID:8107850); PTPN11, Tyrosine-protein phosphatase non-receptor type 11 (Q06124; experimental; PMID:20170098, PMID:26742426, PMID:28074573); PTPRJ, Receptor-type tyrosine-protein phosphatase eta (Q12913; by sequence model); PTPN13, Tyrosine-protein phosphatase non-receptor type 13 (Q12923; experimental; PMID:15611135, PMID:19307596); PTP4A2, Protein tyrosine phosphatase type IVA 2 (Q12974); DUSP4, Dual specificity protein phosphatase 4 (Q13115; experimental; PMID:7535768); DUSP8, Dual specificity protein phosphatase 8 (Q13202; by sequence model); PTPRS, Receptor-type tyrosine-protein phosphatase S (Q13332; experimental; PMID:8524829, PMID:8992885); PTPRR, Receptor-type tyrosine-protein phosphatase R (Q15256; by sequence model); PTPRK, Receptor-type tyrosine-protein phosphatase kappa (Q15262; by sequence model); PTPN14, Tyrosine-protein phosphatase non-receptor type 14 (Q15678; by sequence model); CDKN3, Cyclin-dependent kinase inhibitor 3 (Q16667; physiological direction left-to-right; experimental; PMID:8127873, PMID:8242750); DUSP5, Dual specificity protein phosphatase 5 (Q16690; experimental; PMID:7961985); PTPN21, Tyrosine-protein phosphatase non-receptor type 21 (Q16825; by sequence model); PTPRO, Receptor-type tyrosine-protein phosphatase O (Q16827; by sequence model); DUSP6, Dual specificity protein phosphatase 6 (Q16828; experimental; PMID:8670865); DUSP7, Dual specificity protein phosphatase 7 (Q16829; experimental; PMID:9788880); DUSP28, Dual specificity phosphatase 28 (Q4G0W2); PTPN20, Tyrosine-protein phosphatase non-receptor type 20 (Q4JDL3; experimental; PMID:15790311); TNS2, Tensin-2 (Q63HR2; experimental; PMID:23401856, PMID:28955049, PMID:30092354); DUSP29, Dual specificity phosphatase 29 (Q68J44; experimental; PMID:17498703); DUSP13A, Dual specificity protein phosphatase 13A (Q6B8I1; curator inference; PMID:15252030, PMID:29106959); SSH2, Protein phosphatase Slingshot homolog 2 (Q76I76; by sequence model); MDP1, Magnesium-dependent phosphatase 1 (Q86V88); DUSP18, Dual specificity protein phosphatase 18 (Q8NEJ0; experimental; PMID:12408986, PMID:12591617); SSH3, Protein phosphatase Slingshot homolog 3 (Q8TE77; by sequence model); UBASH3B, Ubiquitin-associated and SH3 domain-containing protein B (Q8TF42; experimental; PMID:17880946); DUSP19, Dual specificity protein phosphatase 19 (Q8WTR2; physiological direction left-to-right; experimental; PMID:12479873); PTPMT1, Phosphatidylglycerophosphatase and protein-tyrosine phosphatase 1 (Q8WUK0; physiological direction left-to-right; by sequence model); SSH1, Protein phosphatase Slingshot homolog 1 (Q8WYL5; by sequence model); PTPRU, Receptor-type tyrosine-protein phosphatase U (Q92729; experimental; PMID:8700514); PTPRN2, Receptor-type tyrosine-protein phosphatase N2 (Q92932; curator inference; PMID:8798755); PTP4A1, Protein tyrosine phosphatase type IVA 1 (Q93096; experimental; PMID:9018080); EYA1, Protein phosphatase EYA1 (Q99502; experimental; PMID:19234442); EYA3, Protein phosphatase EYA3 (Q99504; experimental; PMID:19234442, PMID:19351884); PTPN18, Tyrosine-protein phosphatase non-receptor type 18 (Q99952; by sequence model); DUSP9, Dual specificity protein phosphatase 9 (Q99956); DUSP26, Dual specificity protein phosphatase 26 (Q9BV47; by sequence model); DUSP23, Dual specificity protein phosphatase 23 (Q9BVJ7; by sequence model); DUSP16, Dual specificity protein phosphatase 16 (Q9BY84; by sequence model); ACP4, Testicular acid phosphatase (Q9BZG2; experimental; PMID:15219672); DUSP15, Dual specificity protein phosphatase 15 (Q9H1R2; experimental; PMID:22792334); PTPN23, Tyrosine-protein phosphatase non-receptor type 23 (Q9H3S7; by sequence model); DUSP21, Dual specificity protein phosphatase 21 (Q9H596; by sequence model); PTPRH, Receptor-type tyrosine-protein phosphatase H (Q9HD43; by sequence model); DUSP22, Dual specificity protein phosphatase 22 (Q9NRW4; experimental; PMID:24714587); DUSP13B, Dual specificity protein phosphatase 13B (Q9UII6; by similarity); CDC14A, Dual specificity protein phosphatase CDC14A (Q9UNH5; by sequence model); DUSP12, Dual specificity protein phosphatase 12 (Q9UNI6; by similarity); PTPN22, Tyrosine-protein phosphatase non-receptor type 22 (Q9Y2R2; experimental; PMID:21719704, PMID:27043286); DUSP10, Dual specificity protein phosphatase 10 (Q9Y6W6; experimental; PMID:16806267, PMID:22375048)
- Leishmania major: PRL-1, Protein tyrosine phosphatase PRL-1 (Q4QEZ7; experimental; PMID:28507071)
- Mus musculus (Mouse): Ptprf, Receptor-type tyrosine-protein phosphatase F (A2A8L5; by sequence model); Ptpn3, Tyrosine-protein phosphatase non-receptor type 3 (A2ALK8; by sequence model); Ptprs, Receptor-type tyrosine-protein phosphatase S (B0V2N1; experimental; PMID:7529177, PMID:22027896); Ptpru, Receptor-type tyrosine-protein phosphatase U (B1AUH1; by sequence model); Ptprb, Receptor-type tyrosine-protein phosphatase beta (B2RU80; by sequence model); Ptprz1, Receptor-type tyrosine-protein phosphatase zeta (B9EKR1; experimental; PMID:16513268); Acp4, Testicular acid phosphatase (D3YTS9; by similarity); Ptprh, Receptor-type tyrosine-protein phosphatase H (E9Q0N2; experimental; PMID:26195794); Ptpro, Receptor-type tyrosine-protein phosphatase O (E9Q612; by sequence model); Eya2, Protein phosphatase EYA2 (O08575; experimental; PMID:14628052); Pten, Phosphatidylinositol 3,4,5-trisphosphate 3-phosphatase and dual-specificity protein phosphatase PTEN (O08586; physiological direction left-to-right; by similarity); Dusp8, Dual specificity protein phosphatase 8 (O09112; by sequence model); Ptpn9, Tyrosine-protein phosphatase non-receptor type 9 (O35239; by sequence model); Ptpn20, Tyrosine-protein phosphatase non-receptor type 20 (O55082; experimental; PMID:9407093); Ptp4a2, Protein tyrosine phosphatase type IVA 2 (O70274); Ptprc, Receptor-type tyrosine-protein phosphatase C (P06800; by sequence model); Ptpra, Receptor-type tyrosine-protein phosphatase alpha (P18052; by sequence model); Dusp1, Dual specificity protein phosphatase 1 (P28563; experimental; PMID:8221888, PMID:8355678); Ptprm, Receptor-type tyrosine-protein phosphatase mu (P28828; by similarity); Ptpn6, Tyrosine-protein phosphatase non-receptor type 6 (P29351; experimental; PMID:33990399); Ptpn22, Tyrosine-protein phosphatase non-receptor type 22 (P29352; experimental; PMID:1373816, PMID:27043286); Cdc25b, M-phase inducer phosphatase 2 (P30306; physiological direction left-to-right; by similarity); Ptpn11, Tyrosine-protein phosphatase non-receptor type 11 (P35235; by sequence model); Ptpn1, Tyrosine-protein phosphatase non-receptor type 1 (P35821; by sequence model); Ptprk, Receptor-type tyrosine-protein phosphatase kappa (P35822; by sequence model); Ptpn12, Tyrosine-protein phosphatase non-receptor type 12 (P35831; experimental; PMID:7772023); Cdc25a, M-phase inducer phosphatase 1 (P48964; physiological direction left-to-right; by similarity); Cdc25c, M-phase inducer phosphatase 3 (P48967; physiological direction left-to-right; by similarity); Ptpre, Receptor-type tyrosine-protein phosphatase epsilon (P49446; by sequence model); Ptpn5, Tyrosine-protein phosphatase non-receptor type 5 (P54830; by sequence model); Ptprv, Receptor-type tyrosine-protein phosphatase V (P70289; experimental; PMID:20655470); Ptprn2, Receptor-type tyrosine-protein phosphatase N2 (P80560; by sequence model); Eya3, Protein phosphatase EYA3 (P97480; experimental; PMID:14628042, PMID:14628052, PMID:14628053); Eya1, Protein phosphatase EYA1 (P97767; experimental; PMID:14628052); Ptprg, Receptor-type tyrosine-protein phosphatase gamma (Q05909; by sequence model); Dusp2, Dual specificity protein phosphatase 2 (Q05922; physiological direction left-to-right; experimental; PMID:16288922); Ptpn2, Tyrosine-protein phosphatase non-receptor type 2 (Q06180; by sequence model); Ssh2, Protein phosphatase Slingshot homolog 2 (Q5SW75; by sequence model); Ptpn18, Tyrosine-protein phosphatase non-receptor type 18 (Q61152; by sequence model); Ptpn14, Tyrosine-protein phosphatase non-receptor type 14 (Q62130; by sequence model); Ptprr, Receptor-type tyrosine-protein phosphatase R (Q62132; by sequence model); Ptpn21, Tyrosine-protein phosphatase non-receptor type 21 (Q62136; by sequence model); Ptp4a1, Protein tyrosine phosphatase type IVA 1 (Q63739; by similarity); Ptprj, Receptor-type tyrosine-protein phosphatase eta (Q64455; by sequence model); Ptprd, Receptor-type tyrosine-protein phosphatase delta (Q64487; by sequence model); Ptpn13, Tyrosine-protein phosphatase non-receptor type 13 (Q64512; by similarity); Ptpmt1, Phosphatidylglycerophosphatase and protein-tyrosine phosphatase 1 (Q66GT5; physiological direction left-to-right; by sequence model); Dusp13a, Dual specificity protein phosphatase 13A (Q6B8I0; by similarity); Cdc14a, Dual specificity protein phosphatase CDC14A (Q6GQT0; by sequence model); Dusp23, Dual specificity protein phosphatase 23 (Q6NT99; experimental; PMID:15281913); Ptpn23, Tyrosine-protein phosphatase non-receptor type 23 (Q6PB44; by sequence model); Cdc14b, Dual specificity protein phosphatase CDC14B (Q6PFY9; by sequence model); Ssh1, Protein phosphatase Slingshot homolog 1 (Q76I79; by sequence model); Cdkn3, Cyclin-dependent kinase inhibitor 3 (Q810P3; by similarity); Dusp4, Dual specificity protein phosphatase 4 (Q8BFV3; by sequence model); Ubash3b, Ubiquitin-associated and SH3 domain-containing protein B (Q8BGG7; experimental; PMID:20670933); Dusp29, Dual specificity phosphatase 29 (Q8BK84; by similarity); Dusp28, Dual specificity phosphatase 28 (Q8BTR5); Ptpn7, Tyrosine-protein phosphatase non-receptor type 7 (Q8BUM3; by sequence model); Acp3, Prostatic acid phosphatase (Q8CE08; by similarity); Tns2, Tensin-2 (Q8CGB6; by similarity); Pgp, Phosphoglycolate phosphatase (Q8CHP8; experimental; PMID:24338473); Ssh3, Protein phosphatase Slingshot homolog 3 (Q8K330; by sequence model); Dusp19, Dual specificity protein phosphatase 19 (Q8K4T5; physiological direction left-to-right; by similarity); Dusp15, Dual specificity protein phosphatase 15 (Q8R4V2; by similarity); Dusp18, Dual specificity protein phosphatase 18 (Q8VE01; experimental; PMID:18385140); Dusp7, Dual specificity protein phosphatase 7 (Q91Z46; experimental; PMID:27783954); Ptprt, Receptor-type tyrosine-protein phosphatase T (Q99M80; by sequence model); Dusp22, Dual specificity protein phosphatase 22 (Q99N11; by similarity); Dusp12, Dual specificity protein phosphatase 12 (Q9D0T2; by similarity); Acp1, Low molecular weight phosphotyrosine protein phosphatase (Q9D358; physiological direction left-to-right; by similarity); Ptp4a3, Protein tyrosine phosphatase type IVA 3 (Q9D658); Dusp26, Dual specificity protein phosphatase 26 (Q9D700; by sequence model); Dusp3, Dual specificity protein phosphatase 3 (Q9D7X3; by sequence model); Mdp1, Magnesium-dependent phosphatase 1 (Q9D967); Dusp21, Dual specificity phosphatase 21 (Q9D9D8; experimental; PMID:18385140); Dusp6, Dual specificity protein phosphatase 6 (Q9DBB1); Dusp10, Dual specificity protein phosphatase 10 (Q9ESS0; by similarity); Dusp14, Dual specificity protein phosphatase 14 (Q9JLY7; by sequence model); Dusp13b, Dual specificity protein phosphatase 13B (Q9QYJ7; experimental; PMID:10585869); Ptpn4, Tyrosine-protein phosphatase non-receptor type 4 (Q9WU22; by sequence model); Epm2a, Laforin (Q9WUA5; experimental; PMID:16971387); Eya4, Protein phosphatase EYA4 (Q9Z191; by similarity)
- Mycobacterium tuberculosis (strain ATCC 25618 / H37Rv): ptpB, Triple specificity protein phosphatase PtpB (I6WXK4; physiological direction left-to-right; experimental; PMID:10986245, PMID:16271885, PMID:17584180); ptpA, Low molecular weight protein-tyrosine phosphatase A (P9WIA1; physiological direction left-to-right; experimental; PMID:10986245, PMID:12066895, PMID:17975835, PMID:23102706, PMID:32142609)
- Plasmodium falciparum (isolate 3D7): YVH1, Dual specificity protein phosphatase YVH1 (O77334; physiological direction left-to-right; experimental; PMID:14698441)
- Pseudomonas aeruginosa (strain ATCC 15692 / DSM 22644 / CIP 104116 / JCM 14847 / LMG 12228 / 1C / PRS 101 / PAO1): tpbA, Dual specificity protein phosphatase TpbA (Q9HXC7; physiological direction left-to-right; experimental; PMID:25909591)
- Pseudomonas aeruginosa (strain UCBPP-PA14): tpbA, Dual specificity protein phosphatase TpbA (A0A0H2ZFK2; physiological direction left-to-right; experimental; PMID:19543378, PMID:20946878)
- Rattus norvegicus (Rat): Ptpn20, Tyrosine-protein phosphatase non-receptor type 20 (A1L1L3; by sequence model); Ptpre, Receptor-type tyrosine-protein phosphatase epsilon (B2GV87; by sequence model); Cdkn3, Cyclin-dependent kinase inhibitor 3 (B2RZ50; by similarity); Dusp15, Dual specificity protein phosphatase 15 (B4F7B7; by similarity); Pgp, Phosphoglycolate phosphatase (D3ZDK7; by similarity); Ptprr, Receptor-type tyrosine-protein phosphatase R (O08617; by sequence model); Dusp5, Dual specificity protein phosphatase 5 (O54838; by similarity); Pten, Phosphatidylinositol 3,4,5-trisphosphate 3-phosphatase and dual-specificity protein phosphatase PTEN (O54857; physiological direction left-to-right; by similarity); Ptpn23, Tyrosine-protein phosphatase non-receptor type 23 (O88902; by sequence model); Ptprc, Receptor-type tyrosine-protein phosphatase C (P04157; by sequence model); Ptpmt1, Phosphatidylglycerophosphatase and protein-tyrosine phosphatase 1 (P0C089; physiological direction left-to-right; by sequence model); Dusp29, Dual specificity phosphatase 29 (P0C595; by similarity); Ptpn1, Tyrosine-protein phosphatase non-receptor type 1 (P20417; by sequence model); Acp3, Prostatic acid phosphatase (P20646; by similarity); Ptpn2, Tyrosine-protein phosphatase non-receptor type 2 (P35233; by sequence model); Ptpn5, Tyrosine-protein phosphatase non-receptor type 5 (P35234; by sequence model); Acp1, Low molecular weight phosphotyrosine protein phosphatase (P41498; physiological direction left-to-right; by similarity); Ptpn11, Tyrosine-protein phosphatase non-receptor type 11 (P41499; experimental; PMID:7512964); Cdc25a, M-phase inducer phosphatase 1 (P48965; physiological direction left-to-right; experimental; PMID:10373478); Cdc25b, M-phase inducer phosphatase 2 (P48966; physiological direction left-to-right; by similarity); Ptpn7, Tyrosine-protein phosphatase non-receptor type 7 (P49445; by sequence model); Ptpn6, Tyrosine-protein phosphatase non-receptor type 6 (P81718; by similarity); Ptpra, Receptor-type tyrosine-protein phosphatase alpha (Q03348; by sequence model); Dusp26, Dual specificity protein phosphatase 26 (Q5FVI9; by sequence model); Ssh3, Protein phosphatase Slingshot homolog 3 (Q5XIS1; by sequence model); Ptprz1, Receptor-type tyrosine-protein phosphatase zeta (Q62656; experimental; PMID:16814777); Ptpn21, Tyrosine-protein phosphatase non-receptor type 21 (Q62728; by sequence model); Dusp4, Dual specificity protein phosphatase 4 (Q62767; experimental; PMID:7782322); Dusp7, Dual specificity protein phosphatase 7 (Q63340; by similarity); Ptprn2, Receptor-type tyrosine-protein phosphatase N2 (Q63475; by sequence model); Ptpn9, Tyrosine-protein phosphatase non-receptor type 9 (Q641Z2; by sequence model); Dusp6, Dual specificity protein phosphatase 6 (Q64346); Ptprf, Receptor-type tyrosine-protein phosphatase F (Q64604; by sequence model); Ptprs, Receptor-type tyrosine-protein phosphatase S (Q64605; experimental; PMID:8068021); Ptprv, Receptor-type tyrosine-protein phosphatase V (Q64612; experimental; PMID:7527035); Dusp1, Dual specificity protein phosphatase 1 (Q64623; by similarity); Dusp18, Dual specificity protein phosphatase 18 (Q6AXW7; by sequence model); Ptp4a2, Protein tyrosine phosphatase type IVA 2 (Q6P9X4); Ptp4a1, Protein tyrosine phosphatase type IVA 1 (Q78EG7; experimental; PMID:8196618); Epm2a, Laforin (Q91XQ2; by sequence model); Dusp12, Dual specificity protein phosphatase 12 (Q9JIM4; experimental; PMID:10913113)
